GnRH2 receptor
Class: G protein-coupled receptor
Family: Gonadotrophin-releasing hormone receptors
Genes: human GNRHR2

Ligands:
- GnRH I [GNRH1|Gnrh1|Gnrh1] (agonist, full agonist; pIC50 7.4; monkey; PMID 15082521, 11493674)
- GnRH II [GNRH2] (agonist, full agonist, selective; pIC50 9.0; monkey; PMID 11493674)
- trptorelix-1 (antagonist, selective; monkey; PMID 14651258)

Rank order of potency: GnRH II > GnRH I (Human)
Rank order of potency: GnRH II > GnRH I (Mouse)
Rank order of potency: GnRH II > GnRH I (Rat)